# C2x-C2y:*-C1a:C2y+C5x-C2y+C5x
KEGG reaction class RC01253 (atom-type changes at the reaction centre, the different atoms and the matched atoms)

## Substrate-product pairs
  2-Polyprenyl-6-methoxy-1,4-benzoquinone / 2-Polyprenyl-3-methyl-6-methoxy-1,4-benzoquinone
  2-Octaprenyl-6-methoxy-1,4-benzoquinone / 2-Octaprenyl-3-methyl-6-methoxy-1,4-benzoquinone
  2-Hexaprenyl-6-methoxy-1,4-benzoquinone / 2-Hexaprenyl-3-methyl-6-methoxy-1,4-benzoquinone

## Reactions
  2-Polyprenyl-6-methoxy-1,4-benzoquinone + S-Adenosyl-L-methionine <=> 2-Polyprenyl-3-methyl-6-methoxy-1,4-benzoquinone + S-Adenosyl-L-homocysteine (R08774)
  2-Octaprenyl-6-methoxy-1,4-benzoquinone + S-Adenosyl-L-methionine <=> 2-Octaprenyl-3-methyl-6-methoxy-1,4-benzoquinone + S-Adenosyl-L-homocysteine (R04990)
  2-Hexaprenyl-6-methoxy-1,4-benzoquinone + S-Adenosyl-L-methionine <=> 2-Hexaprenyl-3-methyl-6-methoxy-1,4-benzoquinone + S-Adenosyl-L-homocysteine (R04983)
